Inumakilactone A glycoside
KEGG compound C09114

[Properties]
  Formula: C24H30O13
  Exact mass: 526.1686
  Mol weight: 526.49

[Classification]
  Phytochemical compounds > Terpenoids > Diterpenoids (C20) > Others

[Cross-references]
  CAS: 37850-48-9
  PubChem: 11306
  ChEBI: 5944
  KNApSAcK: C00003441
  J-GLOBAL: J39.992B
